Pathway figure: The pks/fun biosynthetic gene clusters
Paper: Modular biosynthesis of microbiome-derived polyketides and nonribosomal peptides: insights and opportunities for Lactobacillaceae. Jelle Dillen, et al. Microb Cell Fact. 2026;25(NA). PMC13235161, F4

Caption: A The pks/fun biosynthetic gene clusters. KS ketosynthase, AT acyltransferase, DH dehydratase, KR ketoreductase, ACP acyl carrier protein, TE thioesterase, PPTase phosphopantetheine transferase. B Hypothetical pathway for the pks/fun compound. Inspired by Özçam, et al. [75]. Explanation in text
